A mathematical model

Component model_parameters
  values: F = 96487 C per mole, T = 310 kelvin, R = 8314 J per kmole K, K_o = 5.4 mM, Ca_o = 1.8 mM, Na_o = 140 mM, Cl_o = 100 mM
Component cell_geometry
  values: l = 0.01 cm, a = 0.0011 cm
  vcell = 1000 * pi * a * a * l
  ageo = 2 * pi * a * a + 2 * pi * a * l
  Acap = ageo * 2
  AF = 1 * 1 * Acap / (F * 1)
  Vmyo = vcell * 0.678
  Vsr = vcell * 0.06
  Vnsr = vcell * 0.0552
  Vjsr = vcell * 0.0048
  Vss_sr = vcell * 0.02
  Vss_CaL = vcell * 0.002
Component membrane
  values: Vm = -87.4725 mV, stim_offset = 0 ms, stim_period = 1000 ms, stim_duration = 0.5 ms, stim_amplitude = -80 uA per uF
  past = floor(time / stim_period) * stim_period
  i_Stim = {stim_amplitude if time - past >= stim_offset and time - past <= stim_offset + stim_duration; otherwise 0}
  caiont = ICaL + ICab + IpCa - 2 * (INaCa + INaCa_ss_sr)
  naiont = INa + 3 * (INaCa + INaCa_ss_sr) + 3 * INaK + INaL + INab
  kiont = IKr + IKs + IK1 + IKp + (-2) * INaK + Ito1 + i_Stim
  clont = IClb + Ito2
  d(Vm)/dtime = -(naiont + kiont + caiont + clont)
Component IKs
  values: C1 = 0.476654, C2 = 0.255177, C3 = 0.0512285, C4 = 0.00457087, C5 = 0.000152939, C6 = 0.132828, C7 = 0.0533323, C8 = 0.00713787, C9 = 0.000318439, C10 = 0.0138806, C11 = 0.0037155, C12 = 0.000248637, C13 = 0.00064468, C14 = 8.62826e-05, C15 = 1.12282e-05, O1 = 1.05191e-05, O2 = 2.37222e-06
  IKs = gKs * OKs * (Vm - EKs)
  gKs = 0.0826 * (1 + 0.6 / (1 + (3.8e-05 / Ca_i)^1.4))
  OKs = O1 + O2
  d(C1)/dtime = (-4) * alpha * C1 + beta * C2
  d(C2)/dtime = (-(3 * alpha + beta + gamma)) * C2 + 4 * alpha * C1 + 2 * beta * C3 + delta * C6
  d(C3)/dtime = (-(2 * alpha + 2 * beta + 2 * gamma)) * C3 + 3 * alpha * C2 + 3 * beta * C4 + delta * C7
  d(C4)/dtime = (-(alpha + 3 * beta + 3 * gamma)) * C4 + 2 * alpha * C3 + 4 * beta * C5 + delta * C8
  d(C5)/dtime = (-(4 * beta + 4 * gamma)) * C5 + alpha * C4 + delta * C9
  d(C6)/dtime = (-(3 * alpha + delta)) * C6 + beta * C7 + gamma * C2
  d(C7)/dtime = (-(2 * alpha + beta + gamma + delta)) * C7 + 3 * alpha * C6 + 2 * beta * C8 + 2 * gamma * C3 + 2 * delta * C10
  d(C8)/dtime = (-(alpha + 2 * beta + 2 * gamma + delta)) * C8 + 2 * alpha * C7 + 3 * beta * C9 + 3 * gamma * C4 + 2 * delta * C11
  d(C9)/dtime = (-(3 * beta + 3 * gamma + delta)) * C9 + alpha * C8 + 4 * gamma * C5 + 2 * delta * C12
  d(C10)/dtime = (-(2 * alpha + 2 * delta)) * C10 + beta * C11 + gamma * C7
  d(C11)/dtime = (-(alpha + beta + gamma + 2 * delta)) * C11 + 2 * alpha * C10 + 2 * beta * C12 + 2 * gamma * C8 + 3 * delta * C13
  d(C12)/dtime = (-(2 * beta + 2 * gamma + 2 * delta)) * C12 + alpha * C11 + 3 * gamma * C9 + 3 * delta * C14
  d(C13)/dtime = (-(alpha + 3 * delta)) * C13 + beta * C14 + gamma * C11
  d(C14)/dtime = (-(beta + gamma + 3 * delta)) * C14 + alpha * C13 + 2 * gamma * C12 + 4 * delta * C15
  d(C15)/dtime = (-(4 * delta + theta)) * C15 + gamma * C14 + eta * O1
  d(O1)/dtime = (-(eta + psi)) * O1 + omega * O2 + theta * C15
  d(O2)/dtime = (-omega) * O2 + psi * O1
  alpha = 0.014864 * exp(0.029877 * Vm * F / (R * T))
  beta = 0.083986 * exp((-0.055461) * Vm * F / (R * T))
  gamma = 0.014601 * exp(0.24465 * Vm * F / (R * T))
  delta = 0.0031173 * exp((-0.42625) * Vm * F / (R * T))
  eta = 0.07732 * exp((-0.064726) * Vm * F / (R * T))
  theta = 0.089538
  omega = 0.79405 * exp((-0.080174) * Vm * F / (R * T))
  psi = 0.58638 * exp(0.28206 * Vm * F / (R * T))
Component ICaL
  values: PCa = 0.00015552 L per F ms, C = 0.999961, O = 2.27419e-05, C_star = 5.93648e-11, O_star = 1.35012e-15, CI = 1.58794e-05, OI = 3.61142e-10, CI_star = 0, OI_star = 0, theta = 1 per ms, theta_I = 1e-06 per ms, gamma_Cai = 1, gamma_Cao = 0.341
  ICaL = ICaL_max * (O + O_star)
  ICaL_max = PCa * 4 * Vm * F^2 / (R * T) * (gamma_Cai * Ca_ss_CaL * exp(2 * Vm * F / (R * T)) - gamma_Cao * Ca_o) / (exp(2 * Vm * F / (R * T)) - 1)
  d(C)/dtime = (-(alpha + delta + y)) * C + beta * O + theta * C_star + x * CI
  d(O)/dtime = (-(beta + delta + y)) * O + alpha * C + theta * O_star + x * OI
  d(C_star)/dtime = (-(alpha + theta + y_star)) * C_star + delta * C + beta * O_star + x_star * CI_star
  d(O_star)/dtime = (-(beta + theta + y_star)) * O_star + delta * O + alpha * C_star + x_star * OI_star
  d(CI)/dtime = (-(alpha + delta_I + x)) * CI + y * C + theta_I * CI_star + beta * OI
  d(OI)/dtime = (-(beta + delta_I + x)) * OI + y * O + theta_I * OI_star + alpha * CI
  d(CI_star)/dtime = (-(alpha + theta_I + x_star)) * CI_star + delta_I * CI + y_star * C_star + beta * OI_star
  d(OI_star)/dtime = (-(beta + theta_I + x_star)) * OI_star + delta_I * OI + y_star * O_star + alpha * CI_star
  ACT_tau = 0.59 + 0.8 * exp(0.052 * (Vm + 13)) / (1 + exp(0.132 * (Vm + 13)))
  ACT_infinity = 1 / (1 + exp((-(Vm - 13.56)) / 9.45))
  alpha = ACT_infinity / ACT_tau
  beta = (1 - ACT_infinity) / ACT_tau
  IV_infinity = (1 / (1 + exp((Vm + 17.5) / 3)) + 0.25) / 1.25
  IV_tau = 1 / (1 / (24.828 * (1 + exp((Vm + 49.1) / 10.349))) + 1 / (30.553 * (1 + exp((-(Vm + 0.213)) / 10.807))))
  x = IV_infinity / IV_tau
  y = (1 - IV_infinity) / IV_tau
  IV_infinity_star = (1 / (1 + exp((Vm + 17.5) / 3)) + 0.0001) / 1.0001
  IV_tau_star = 1 / (1 / (24.828 * (1 + exp((Vm + 49.1) / 10.349))) + IV_beta_star)
  IV_beta_star = 1 / (IV_beta_infinity_star * (1 + exp((-(Vm + 0.213)) / 10.807)))
  IV_beta_infinity_star = 25 - 17.5 / (1 + (0.003 / Ca_ss_CaL)^4)
  x_star = IV_infinity_star / IV_tau_star
  y_star = (1 - IV_infinity_star) / IV_tau_star
  delta = 3 / (1 + (0.003 / Ca_ss_CaL)^4)
  delta_I = theta_I * x * y_star * delta / (y * x_star * theta)
Component INa
  values: g_Na = 9.075 mS per uF
  INa = g_Na * m^3 * h * j * (Vm - ENa)
Component INa_m_gate
  values: m = 0.00102225
  am = 0.32 * (Vm + 47.13) / (1 - exp((-0.1) * (Vm + 47.13)))
  bm = 0.08 * exp((-Vm) / 11)
  d(m)/dtime = am * (1 - m) - bm * m
Component INa_h_gate
  values: h = 0.991311
  ah = {0 if Vm >= -40; otherwise 0.135 * exp((80 + Vm) / (-6.8))}
  bh = {1 / (0.13 * (1 + exp((Vm + 10.66) / (-11.1)))) if Vm >= -40; otherwise 3.56 * exp(0.079 * Vm) + 310000 * exp(0.35 * Vm)}
  d(h)/dtime = ah * (1 - h) - bh * h
Component INa_j_gate
  values: j = 0.997077
  aj = {0 if Vm >= -40; otherwise ((-127140) * exp(0.2444 * Vm) - 6.948e-05 * exp((-0.04391) * Vm)) * (Vm + 37.78) / (1 + exp(0.311 * (Vm + 79.23)))}
  bj = {0.3 * exp((-2.535e-07) * Vm) / (1 + exp((-0.1) * (Vm + 32))) if Vm >= -40; otherwise 0.1212 * exp((-0.01052) * Vm) / (1 + exp((-0.1378) * (Vm + 40.14)))}
  d(j)/dtime = aj * (1 - j) - bj * j
Component INaK
  values: kmnai = 2.6 mM, kmko = 1.5 mM, ibarnak = 1.4 uA per uF, sigma = 1, V_half = -92 mV
  INaK = ibarnak * fv * PK * PNa
  phi = sigma * (Vm - V_half) * F / (R * T)
  fv = 1 / (1 + exp(-phi))
  PK = K_o / (K_o + kmko)
  PNa = (Na_i / (Na_i + kmnai))^3
Component INaCa
  values: KmCa_act = 0.000125 mM, Vmax = 4.5 uA per uF, ksat = 0.32, eta = 0.27, KmNai = 12.3 mM, KmNao = 87.5 mM, KmCai = 0.0036 mM, KmCao = 1.3 mM
  num = 0.8 * Vmax * (Na_i^3 * Ca_o * exp(eta * Vm * F / (R * T)) - Na_o^3 * Ca_i * exp((eta - 1) * Vm * F / (R * T)))
  denom_1 = 1 + (KmCa_act / Ca_i)^2
  denom_2 = 1 + ksat * exp((eta - 1) * Vm * F / (R * T))
  denom_3 = KmCao * Na_i^3 + KmNao^3 * Ca_i + KmNai^3 * Ca_o * (1 + Ca_i / KmCai)
  denom_4 = KmCai * Na_o^3 * (1 + (Na_i / KmNai)^3) + Na_i^3 * Ca_o + Na_o^3 * Ca_i
  num_ss = 0.2 * Vmax * (Na_ss_sr^3 * Ca_o * exp(eta * Vm * F / (R * T)) - Na_o^3 * Ca_ss_sr * exp((eta - 1) * Vm * F / (R * T)))
  denom_ss_1 = 1 + (KmCa_act / Ca_ss_sr)^2
  denom_ss_2 = 1 + ksat * exp((eta - 1) * Vm * F / (R * T))
  denom_ss_3 = KmCao * Na_ss_sr^3 + KmNao^3 * Ca_ss_sr + KmNai^3 * Ca_o * (1 + Ca_ss_sr / KmCai)
  denom_ss_4 = KmCai * Na_o^3 * (1 + (Na_ss_sr / KmNai)^3) + Na_ss_sr^3 * Ca_o + Na_o^3 * Ca_ss_sr
  INaCa = num / (denom_1 * denom_2 * (denom_3 + denom_4))
  INaCa_ss_sr = num_ss / (denom_ss_1 * denom_ss_2 * (denom_ss_3 + denom_ss_4))
Component IKp
  values: gKp = 0.00276 mS per uF
  IKp = gKp * Kp * (Vm - EK)
  Kp = 1 / (1 + exp((7.488 - Vm) / 5.98))
Component IpCa
  values: gpCa = 0.0575 uA per uF, KmpCa = 0.0005 mM
  IpCa = gpCa * Ca_i / (KmpCa + Ca_i)
Component ICab
  values: PCab = 1.99508e-07 L per F ms, gamma_Ca_i = 1, gamma_Ca_o = 0.341
  ICab = PCab * 4 * Vm * F^2 / (R * T) * (gamma_Ca_i * Ca_i * exp(2 * Vm * F / (R * T)) - gamma_Ca_o * Ca_o) / (exp(2 * Vm * F / (R * T)) - 1)
Component INab
  values: PNab = 3.2e-09 L per F ms
  phi = F * Vm / (R * T)
  INab = F * PNab * phi * (Na_i * exp(phi) - Na_o) / (exp(phi) - 1)
Component IClb
  values: gClb = 0.000225 mS per uF
  IClb = gClb * (Vm - ECl)
Component INaL
  values: gNaL = 0.0065 mS per uF
  INaL = gNaL * mL^3 * hL * (Vm - ENa)
Component INaL_mL_gate
  values: mL = 0.00102225
  amL = 0.32 * (Vm + 47.13) / (1 - exp((-0.1) * (Vm + 47.13)))
  bmL = 0.08 * exp((-Vm) / 11)
  d(mL)/dtime = amL * (1 - mL) - bmL * mL
Component INaL_hL_gate
  values: hL = 0.359326, tau_hL = 600 ms
  hL_infinity = 1 / (1 + exp((Vm + 91) / 6.1))
  d(hL)/dtime = (hL_infinity - hL) / tau_hL
Component reversal_potentials
  values: prnak = 0.01833
  ENa = R * T / F * ln(Na_o / Na_i)
  EK = R * T / F * ln(K_o / K_i)
  EKs = R * T / F * ln((K_o + prnak * Na_o) / (K_i + prnak * Na_i))
  ECl = (-R) * T / F * ln(Cl_o / Cl_i)
Component IK1
  IK1 = gK1 * K1 * (Vm - EK)
  gK1 = 0.5 * sqrt(K_o / 5.4)
Component IK1_K1_gate
  alpha_k1 = 1.02 / (1 + exp(0.2385 * (Vm - EK - 59.215)))
  beta_k1 = (0.49124 * exp(0.08032 * (Vm - EK + 5.476)) + exp(0.06175 * (Vm - EK - 594.31))) / (1 + exp((-0.5143) * (Vm - EK + 4.753)))
  K1 = alpha_k1 / (alpha_k1 + beta_k1)
Component CT_Na_Cl
  values: CT_Na_Cl_max = 2.46108e-05 mM per ms
  CT_Na_Cl = CT_Na_Cl_max * (ENa - ECl)^4 / ((ENa - ECl)^4 + 87.8251^4)
Component CT_K_Cl
  values: CT_K_Cl_max = 1.77e-05 mM per ms
  CT_K_Cl = CT_K_Cl_max * (EK - ECl) / (EK + 87.8251 - ECl)
Component IKr
  gKr = 0.0138542 * sqrt(K_o / 5.4)
  IKr = gKr * xr * r * (Vm - EK)
Component IKr_xr_gate
  values: xr = 1.236e-08
  xr_infinity = 1 / (1 + exp((-(Vm + 10.085)) / 4.25))
  tau_xr = 1 / (0.0006 * (Vm - 1.7384) / (1 - exp((-0.136) * (Vm - 1.7384))) + 0.0003 * (Vm + 38.3608) / (exp(0.1522 * (Vm + 38.3608)) - 1))
  d(xr)/dtime = (xr_infinity - xr) / tau_xr
Component IKr_r_gate
  r = 1 / (1 + exp((Vm + 10) / 15.4))
Component Ito1
  values: gto1 = 0.4975 mS per uF
  Ito1 = gto1 * a^3 * i1f * i1s * rto1 * (Vm - EK)
  rto1 = exp(Vm / 550)
Component Ito1_a_gate
  values: a = 1.77332e-05
  alpha_a = 1 / (1.2089 * (1 + exp((Vm - 18.4099) / (-29.3814))))
  beta_a = 3.5 / (1 + exp((Vm + 100) / 29.3814))
  tau_a = 1 / (alpha_a + beta_a)
  a_infinity = 1 / (1 + exp((Vm + 9.437) / (-7.133)))
  d(a)/dtime = (a_infinity - a) / tau_a
Component Ito1_i1f_gate
  values: i1f = 0.997972
  beta_i1f = 1 / (9.7953 * (1 + exp((Vm + 19) / (-9))))
  alpha_i1f = 0.025 / (1 + exp((Vm + 58) / 5))
  d(i1f)/dtime = alpha_i1f * (1 - i1f) - beta_i1f * i1f
Component Ito1_i1s_gate
  values: i1s = 0.987444
  beta_i1s = 1 / (9.7953 * (1 + exp((Vm + 19) / (-9))))
  alpha_i1s = 1 / (250 * (1 + exp((Vm + 60) / 5)))
  d(i1s)/dtime = alpha_i1s * (1 - i1s) - beta_i1s * i1s
Component Ito2
  values: PCl = 9e-07 L per F ms, zCl = -1, kCa_ito2 = 0.4 mM per ms
  Ito2 = Ito2_max * i2f * KCa_ito2
  Ito2_max = PCl * zCl^2 * Vm * F^2 / (R * T) * (Cl_i - Cl_o * exp(Vm * F / (R * T))) / (1 - exp(Vm * F / (R * T)))
  KCa_ito2 = 1 - 1 / (1 + (Irel / kCa_ito2)^2)
Component Ito2_i2f_gate
  values: i2f = 0.996035, tau_i2f = 8 ms
  d(i2f)/dtime = (i2f_infinity - i2f) / tau_i2f
  i2f_infinity = alpha_i2f / (alpha_i2f + beta_i2f)
  beta_i2f = 1 / (5 * (1 + exp((Vm + 19) / (-9))))
  alpha_i2f = 0.025 / (1 + exp((Vm + 58) / 5))
Component Irel
  values: Irel = 0.00107332 mM per ms, Krel_infinity = 1 mM, beta_0 = 4.75 ms, kappa = 0.1125 mM per uA per uF per ms per ms, h_rel = 8, h_beta = 10, delta_beta_0 = 1, K_beta = 0.28 mM, Krel_tau = 0.0123 mM
  alpha_rel = beta_tau * kappa
  beta_tau = beta_0 * (1 + delta_beta_CaMK)
  delta_beta_CaMK = delta_beta_0 / (1 + (K_beta / (1 * CaMK_active))^h_beta)
  tau_rel = beta_tau / (1 + Krel_tau / Ca_JSR)
  rel_infinity = ICaL * alpha_rel / (1 + (Krel_infinity / Ca_JSR)^h_rel)
  d(Irel)/dtime = (-(rel_infinity + Irel)) / tau_rel
Component Iup
  values: kmup = 0.00092 mM, delta_kmPLB_bar = 0.00017 mM, iupbar = 0.004375 mM per ms, delta_iupCaMK_bar = 0.75, kmCaMK = 0.15 mM
  Iup = (delta_iupCaMK + 1) * iupbar * Ca_i / (Ca_i + kmup - delta_kmPLB)
  delta_iupCaMK = delta_iupCaMK_bar * CaMK_active * 1 / (kmCaMK + CaMK_active * 1)
  delta_kmPLB = delta_kmPLB_bar * CaMK_active * 1 / (kmCaMK + CaMK_active * 1)
Component Ileak
  values: nsrbar = 15 mM
  Ileak = 0.004375 / nsrbar * Ca_NSR
Component Itr
  values: tautr = 25 ms
  Itr = (Ca_NSR - Ca_JSR) / tautr
Component Ca
  values: Ca_JSR = 0.917693 mM, Ca_NSR = 0.929835 mM, Ca_i = 7.09945e-05 mM, Ca_ss_sr = 9.04757e-05 mM, Ca_ss_CaL = 9.61545e-05 mM, tau_diff = 0.2 ms, tau_diff_ss = 2 ms, cmdn_bar = 0.05 mM, trpn_bar = 0.07 mM, km_cmdn = 0.00238 mM, km_trpn = 0.0005 mM, kmcsqn = 0.8 mM, csqnbar = 10 mM, BSRmax = 0.047 mM, KmBSR = 0.00087 mM, BSLmax = 1.124 mM, KmBSL = 0.0087 mM
  Idiff = (Ca_ss_sr - Ca_i) / tau_diff
  Idiff_ss = (Ca_ss_sr - Ca_ss_CaL) / tau_diff_ss
  d(Ca_i)/dtime = bmyo * ((-(ICab + IpCa - 2 * INaCa)) * AF / (Vmyo * 2) + (Ileak - Iup) * Vnsr / Vmyo + Idiff * Vss_CaL / Vmyo)
  bmyo = 1 / (1 + cmdn_bar * km_cmdn / (Ca_i + km_cmdn)^2 + km_trpn * trpn_bar / (Ca_i + km_trpn)^2)
  d(Ca_ss_sr)/dtime = bss_sr * (-(Idiff + Idiff_ss - (2 * INaCa_ss_sr * AF / (2 * Vss_sr) + Irel * Vjsr / Vss_sr)))
  bss_sr = 1 / (1 + BSRmax * KmBSR / (KmBSR + Ca_ss_sr)^2 + BSLmax * KmBSL / (KmBSL + Ca_ss_sr)^2)
  d(Ca_ss_CaL)/dtime = bss * (-(ICaL * AF / (2 * Vss_CaL) - Idiff_ss * Vss_sr / Vss_CaL))
  bss = 1 / (1 + BSRmax * KmBSR / (KmBSR + Ca_ss_CaL)^2 + BSLmax * KmBSL / (KmBSL + Ca_ss_CaL)^2)
  d(Ca_NSR)/dtime = Iup - (Ileak + Itr * Vjsr / Vnsr)
  d(Ca_JSR)/dtime = bcsqn * (Itr - Irel)
  bcsqn = 1 / (1 + kmcsqn * csqnbar / (Ca_JSR + kmcsqn)^2)
Component Na
  values: Na_i = 6.93558 mM, Na_ss_sr = 6.93561 mM
  Idiff_Na = (Na_ss_sr - Na_i) / tau_diff
  d(Na_i)/dtime = -((3 * INaCa + 3 * INaK + INa + INaL + INab) * AF / Vmyo - (CT_Na_Cl + Idiff_Na * Vss_sr / Vmyo))
  d(Na_ss_sr)/dtime = -(3 * INaCa_ss_sr * AF / Vss_sr + Idiff_Na)
Component Cl
  values: Cl_i = 20.2684 mM, Cl_ss = 20.2684 mM
  Idiff_Cl = (Cl_ss - Cl_i) / tau_diff
  d(Cl_i)/dtime = -(IClb * AF / ((-1) * Vmyo) - (CT_Na_Cl + CT_K_Cl + Idiff_Cl * Vss_sr / Vmyo))
  d(Cl_ss)/dtime = -(Ito2 * AF / ((-1) * Vss_sr) + Idiff_Cl)
Component K
  values: K_i = 145.569 mM
  d(K_i)/dtime = -((IKs + IKr + IK1 + Ito1 + IKp + I_stim - 2 * INaK) * AF / Vmyo - CT_K_Cl)
Component CaMK_active
  values: Km = 0.0015 mM, CaMK_trap = 0.00188613, alpha_CaMK = 0.05 per ms, beta_CaMK = 0.00068 per ms, CaMK_0 = 0.05
  d(CaMK_trap)/dtime = alpha_CaMK * CaMK_active * (CaMK_active - CaMK_trap) - beta_CaMK * CaMK_trap
  CaMK_active = CaMK_0 * (1 - CaMK_trap) / (1 + Km / Ca_ss_sr) + CaMK_trap

This is Model Status (CellML model).

Publication: PMID 19168720

This CellML model is a translation of the original MATLAB code of the original published model. The CellML model runs in both OpenCell and COR but does not yet recreate the published results - the action potential is close but the calcium dynamics still require some fixing. The units have been checked and they are consistent. We will continue to curate this model.
ABSTRACT: Computational models of cardiac myocytes are important tools for understanding ionic mechanisms of arrhythmia. This work presents a new model of the canine epicardial myocyte that reproduces a wide range of experimentally observed rate-dependent behaviors in cardiac cell and tissue, including action potential (AP) duration (APD) adaptation, restitution, and accommodation. Model behavior depends on updated formulations for the 4-aminopyridine-sensitive transient outward current (I(to1)), the slow component of the delayed rectifier K(+) current (I(Ks)), the L-type Ca(2+) channel current (I(Ca,L)), and the Na(+)-K(+) pump current (I(NaK)) fit to data from canine ventricular myocytes. We found that I(to1) plays a limited role in potentiating peak I(Ca,L) and sarcoplasmic reticulum Ca(2+) release for propagated APs but modulates the time course of APD restitution. I(Ks) plays an important role in APD shortening at short diastolic intervals, despite a limited role in AP repolarization at longer cycle lengths. In addition, we found that I(Ca,L) plays a critical role in APD accommodation and rate dependence of APD restitution. Ca(2+) entry via I(Ca,L) at fast rate drives increased Na(+)-Ca(2+) exchanger Ca(2+) extrusion and Na(+) entry, which in turn increases Na(+) extrusion via outward I(NaK). APD accommodation results from this increased outward I(NaK). Our simulation results provide valuable insight into the mechanistic basis of rate-dependent phenomena important for determining the heart's response to rapid and irregular pacing rates (e.g., arrhythmia). Accurate simulation of rate-dependent phenomena and increased understanding of their mechanistic basis will lead to more realistic multicellular simulations of arrhythmia and identification of molecular therapeutic targets.
The complete paper reference is cited below:
Properties and ionic mechanisms of action potential adaptation, restitution, and accommodation in canine epicardium, Keith F. Decker, Jordi Heijman, Jonathan R. Silva, Thomas J. Hund, and Yoram Rudy, 2009, American Journal of Physiology, 296, (4), H1017-H1026. PubMed ID: 19168720